Curated lipid reactions of one Homo sapiens enzyme (SwissLipids):

1. 1,2-di-(9Z-octadecenoyl)-sn-glycerol + ATP => 1,2-di-(9Z-octadecenoyl)-sn-glycero-3-phosphate + ADP + H+ (RHEA:40328)
2. 1-hexadecanoyl-2-(9Z-octadecenoyl)-sn-glycerol + ATP => 1-hexadecanoyl-2-(9Z-octadecenoyl)-sn-glycero-3-phosphate + ADP + H+ (RHEA:43417)
3. 1-(9Z-octadecenoyl)-2-hexadecanoyl-sn-glycerol + ATP => 1-(9Z-octadecenoyl)-2-hexadecanoyl-sn-glycero-3-phosphate + ADP + H+ (RHEA:43421)
4. ATP + 1-octadecanoyl-2-(9Z-octadecenoyl)-sn-glycerol => ADP + H+ + 1-octadecanoyl-2-(9Z-octadecenoyl)-sn-glycero-3-phosphate (RHEA:43425)
5. ATP + 1-octadecanoyl-2-(5Z,8Z,11Z,14Z-eicosatetraenoyl)-sn-glycerol => H+ + ADP + 1-octadecanoyl-2-(5Z,8Z,11Z,14Z-eicosatetraenoyl)-sn-glycero-3-phosphate (RHEA:40324)
6. ATP + 1,2-ditetradecanoyl-sn-glycerol => 1,2-ditetradecanoyl-sn-glycero-3-phosphate + ADP + H+ (RHEA:43445)

This is DGKZ (Diacylglycerol kinase zeta, Q13574, 1), Homo sapiens.